NDUFS1: innate immunity interactions
Curated in InnateDB. Organism: Homo sapiens.

RNF2 interacts with NDUFS1 (physical association). anti bait coimmunoprecipitation, epithelial cell, prostate gland, PMID 24457600; affinity chromatography technology, PMID 24457600